Pathway figure: Knockdown of Smad4 affects only a subset of TGF-Beta-regulated target genes and functions
Paper: Smad4 Dependency Defines Two Classes of Transforming Growth Factor β (TGF-β) Target Genes and Distinguishes TGF-β-Induced Epithelial-Mesenchymal Transition from Its Antiproliferative and Migratory Responses . Laurence Levy, et al. Mol Cell Biol. 2005 Sep;25(18):8108-8125. PMC1234333, F7
Text mining of the figure suggests these Homo sapiens genes: SMAD4, JUNB, RUNX1, ELK3, HES1, SNAI2, SOX4, GATA3, CITED2, NET1, ADAM19, AKAP12, GADD45B, ITGB6, SMURF1, DLX2

Caption: Knockdown of Smad4 affects only a subset of TGF-β-regulated target genes and functions. Knockdown of Smad4 in HaCaT cells and in Colo-357 cells reveals that the TGF-β signaling pathway has a Smad4-dependent component and a Smad4-independent component. TGF-β-induced functions that we have shown to be Smad4 dependent or Smad4 independent are shown. Examples of genes that may be involved in these functions, based on the literature, are indicated.
